Organisms with evidence: Oryza sativa, Capsicum annuum, Juglans regia
Source: PlantCyc 17.0

Reaction steps:
1. L-tryptophan + H+ => tryptamine + CO2 (EC 4.1.1.28, 4.1.1.105)
   enzyme: tryptophan decarboxylase [Catharanthus roseus], encoded by G-9022; inhibited by p-chloromercuribenzoate, D-tryptophan (noncompetitive), tryptamine (competitive); evidence: PMID 12228625, 12242360. Note: tryptophan decarboxylase (TDC) of Catharanthus roseus has been purifed, and found to be a homodimer of a 55 kDa subunit. The average percentage of TDC in the cells was 0.0002%, but increased to 0.03% when indole alkaloid biosynthesis was induced. The Catharanthus roseus gene was cloned and overexpressed in Nicotiana tabacum, resulting in high tryptamine levels and resistance to Aleyrodinae (whitefly). When the gene was introduced to potato, a drastic alteration in the balance of key substrate and product pools involved in the shikimate and phenylpropanoid pathways was observed. Transgenic potato tubers expressing the gene accumulated tryptamine, and demonstrated a dramatic decrease in the levels of L-tryptophan, L-phenylalanine, and phenylalanine-derived phenolic compounds.
   enzyme: tryptophan decarboxylase [Ophiorrhiza pumila], encoded by tdc; evidence: PMID 12721380. Note: A cDNA clone was isolated from hairy root cultures of O. pumilla. The cDNA was recombinantly expressed in E.coli and functionally characterized. The cDNA encoded a protein sequence that shares identity with other plant tryptophan decarboxylase. The enzyme expression in hairy roots, stem and leaves correlated with increased production of tryptamine in these tissues. The regulation of STR and TDC genes appear to coordinated for the biosynthesis of captothecin.
   enzyme: tryptophan decarboxylase [Camptotheca acuminata], encoded by tdc1; evidence: PMID 9225462. Note: A cDNA clone was isolated from Camptotheca acuminata. The cDNA was recombinantly expressed in E.coli and functionally characterized. The gene product shared identity with trytophan decarboxylase and decarboxylated tryptophan selectively and was inactive against tyrosine and phenylalanine. It was expressed in stressed tissue and seedling development correlating with alkaloid accumulation. These observations indicated that tdc1 was developmentally regulated.
   enzyme: tryptophan decarboxylase [Camptotheca acuminata], encoded by tdc2; evidence: PMID 9225462. Note: A cDNA clone was isolated from Camptotheca acuminata. The cDNA was recombinantly expressed in E.coli and functionally characterized. The gene product shared identity with trytophan decarboxylase named tdc2 and decarboxylated L-tryptophan selectively and was inactive against tyrosine and phenylalanine. It was not expressed in stressed tissue and absent in seedling development correlating with alkaloid accumulation. These observations indicated that tdc2 was not developmentally regulated.
2. tryptamine + a reduced [NADPH-hemoprotein reductase] + dioxygen => serotonin + an oxidized [NADPH-hemoprotein reductase] + H2O (EC 1.14.14)
   enzyme: tryptamine 5-hydroxylase [Juglans regia], gene not recorded; located in endoplasmic reticulum membrane; evidence: PMID 10721112. Note: The walnut tryptamine 5-hydroxylase is a P450 monooxygenase. The enzyme was not purified. Only minimum enzyme property info is available.
3. serotonin + (E)-cinnamoyl-CoA => H+ + cinnamoylserotonin + coenzyme A (EC 2.3.1)
   enzyme: serotonin N-hydroxycinnamoyltransferase [Capsicum annuum], encoded by CASHT; inhibited by tyramine; evidence: PMID 15122017. Note: The purified pepper recombinant protein exhibited a specific serotonin N-hydroxycinnamoyltransferase activity. Tyramine, tryptamine, phenylalanine, and dopamine were poor substrates.
4. (E)-4-coumaroyl-CoA + serotonin => H+ + (4-coumaroyl)serotonin + coenzyme A (EC 2.3.1)
   enzyme: serotonin N-hydroxycinnamoyltransferase [Capsicum annuum], encoded by CASHT; inhibited by tyramine; evidence: PMID 15122017. Note: The purified pepper recombinant protein exhibited a specific serotonin N-hydroxycinnamoyltransferase activity. Tyramine, tryptamine, phenylalanine, and dopamine were poor substrates.
   follows step 2
5. feruloyl-CoA + serotonin => H+ + feruloylserotonin + coenzyme A (EC 2.3.1)
   enzyme: serotonin N-hydroxycinnamoyltransferase [Capsicum annuum], encoded by CASHT; inhibited by tyramine; evidence: PMID 15122017. Note: The purified pepper recombinant protein exhibited a specific serotonin N-hydroxycinnamoyltransferase activity. Tyramine, tryptamine, phenylalanine, and dopamine were poor substrates.
   follows step 2
6. serotonin + (E)-caffeoyl-CoA => H+ + caffeoylserotonin + coenzyme A (EC 2.3.1)
   enzyme: serotonin N-hydroxycinnamoyltransferase [Capsicum annuum], encoded by CASHT; inhibited by tyramine; evidence: PMID 15122017. Note: The purified pepper recombinant protein exhibited a specific serotonin N-hydroxycinnamoyltransferase activity. Tyramine, tryptamine, phenylalanine, and dopamine were poor substrates.
   follows step 2

Genes (5): G-9022, tdc, tdc1, tdc2, CASHT

Pathway name: hydroxycinnamic acid serotonin amides biosynthesis

Identifier: PWY-5473
Pathway class: Nitrogen-Containing Secondary Compound Biosynthesis
Expected taxonomic range: Magnoliopsida
References: PMID 15122017, 16384907

Summary:
Hydroxycinnamic acid serotonin amides belong to the larger group of N-hydroxycinnamic acid amides (HCAAs). HCAAs are synthesized by the condensation of hydroxycinnamoyl-CoA thioesters and aromatic amines. The hydroxycinnamoyl-CoA thioesters include cinnamoyl-CoA, p-coumaroyl-CoA, caffeoyl-CoA, feruloyl-CoA and sinapoyl-CoA. The aromatic amines include tyramine, octopamine, tryptamine, serotonin, dopamine and noradrenaline. The biosynthesis of HCAAs of serotonin is catalyzed by serotonin N-hydroxycinnamoyltransferase. Serotonin amides have only been reported in rice, pepper, and a few other plants. They have been reported to be antioxidants. Their role in plants is not clear.
